# 12-epi-fischerindole U synthase
EC 5.5.1.33
Class: Isomerases > Intramolecular lyases > Intramolecular lyases (only sub-subclass identified to date)
Systematic name: 3-geranyl-3-[(Z)-2-isocyanoethenyl]-1H-indole cyclase (12-epi-fischerindole U-forming)
Also called: fisC (gene name); fimC5 (gene name)

[Reaction]
3-geranyl-3-[(Z)-2-isocyanoethenyl]-1H-indole = 12-epi-fischerindole U

[Reactions in KEGG]
3-Geranyl-3-[(Z)-2-isocyanoethenyl]-1H-indole <=> 12-epi-Fischerindole U (R12006)

[Substrates]
3-geranyl-3-[(Z)-2-isocyanoethenyl]-1H-indole

[Products]
12-epi-fischerindole U

[Comment]
The enzyme, characterized from multiple species of the cyanobacterial genus Fischerella, participates in the biosynthesis of the terpenoid indole alkaloids 12-epi-fischerindoles.

[Orthologs]
hapalindole H/12-epi-hapalindole U/12-epi-fischerindole U/hapalindole U synthase (K22971)

[History]
EC 5.5.1.33 created 2018

[References]
Li S et al. Decoding cyclase-dependent assembly of hapalindole and fischerindole alkaloids. Nat Chem Biol 13:467-469 (2017) PMID:28288107
